pendulone
Homo sapiens, Comparative Toxicogenomics Database, MeSH C569898

Pendulone results in increased expression of protein:
- ATF4, BAX, DDIT3, FAS, TNFRSF10A, TNFRSF10B (PMID 35288263)

Pendulone results in increased activity of protein:
- CASP3, CASP8, CASP9 (PMID 35288263)

Pendulone results in increased cleavage of protein:
- ATF6, PARP1 (PMID 35288263)

Pendulone results in increased phosphorylation of protein:
- EIF2AK3, EIF2S1 (PMID 35288263)

Pendulone results in decreased expression of protein:
- BCL2 (PMID 35288263)

Pendulone results in increased expression of protein alternative form:
- BID (PMID 35288263)

Interactions in context:
- Acetylcysteine inhibits the reaction [pendulone results in increased phosphorylation of EIF2AK3 protein] (PMID 35288263)
- 4-phenylbutyric acid inhibits the reaction [pendulone results in increased cleavage of PARP1 protein] (PMID 35288263)
- Acetylcysteine inhibits the reaction [pendulone results in increased cleavage of PARP1 protein] (PMID 35288263)
- Acetylcysteine inhibits the reaction [pendulone results in increased expression of TNFRSF10A protein] (PMID 35288263)
- 4-phenylbutyric acid inhibits the reaction [pendulone results in increased expression of TNFRSF10B protein] (PMID 35288263)

Effects on cell and tissue processes:
- 4-phenylbutyric acid inhibits the reaction [pendulone results in increased apoptotic process], in Lung, Cell Line, Tumor (PMID 35288263)
- Acetylcysteine inhibits the reaction [pendulone results in increased apoptotic process], in Lung, Cell Line, Tumor (PMID 35288263)
- pendulone results in increased apoptotic process, in Lung, Cell Line, Tumor (PMID 35288263)
- 4-phenylbutyric acid inhibits the reaction [pendulone results in decreased cellular metabolic process], in Lung, Cell Line, Tumor (PMID 35288263)
- Acetylcysteine inhibits the reaction [pendulone results in decreased cellular metabolic process], in Lung, Cell Line, Tumor (PMID 35288263)
- benzyloxycarbonylvalyl-alanyl-aspartyl fluoromethyl ketone inhibits the reaction [pendulone results in decreased cellular metabolic process], in Lung, Cell Line, Tumor (PMID 35288263)
- pendulone results in decreased cellular metabolic process, in Lung, Cell Line, Tumor (PMID 35288263)
- 4-phenylbutyric acid inhibits the reaction [pendulone results in increased mitochondrial depolarization], in Lung, Cell Line, Tumor, Mitochondria (PMID 35288263)
- Acetylcysteine inhibits the reaction [pendulone results in increased mitochondrial depolarization], in Lung, Cell Line, Tumor, Mitochondria (PMID 35288263)
- pendulone results in increased mitochondrial depolarization, in Lung, Cell Line, Tumor, Mitochondria (PMID 35288263)
- 4-phenylbutyric acid inhibits the reaction [[pendulone affects reactive oxygen species metabolic process] which results in increased abundance of Reactive Oxygen Species], in Lung, Cell Line, Tumor (PMID 35288263)
- pendulone affects reactive oxygen species metabolic process, in Lung, Cell Line, Tumor (PMID 35288263)
- [pendulone affects reactive oxygen species metabolic process] which results in increased abundance of Reactive Oxygen Species, in Lung, Cell Line, Tumor (PMID 35288263)
- pendulone results in increased release of cytochrome c from mitochondria, in Lung, Cell Line, Tumor, Mitochondria (PMID 35288263)
